Reaction: 1-Phosphatidyl-1D-myo-inositol 4-phosphate (homo sapiens, C16:0, C18:1) + phosphate = Phosphatidylinositol 4,5-bisphosphate (homo sapiens, C16:0, C18:1) + H2O
Not balanced or not checked.
Compounds:
- 1-Phosphatidyl-1D-myo-inositol 4-phosphate (homo sapiens, C16:0, C18:1) (MNXM146434; biggM:pail4p_hs_16_0_18_1)
- phosphate (MNXM9; chebi:43474), HO4P, charge -2, SMILES [H]OP(=O)([O-])[O-]
- Phosphatidylinositol 4,5-bisphosphate (homo sapiens, C16:0, C18:1) (MNXM146602; biggM:pail45p_hs_16_0_18_1)
- H2O (WATER; mnx:WATER), H2O, charge 0, SMILES [H]O[H]

The same reaction in each source database:
- BiGG: Phosphate + 1-Phosphatidyl-1D-myo-inositol 4-phosphate (homo sapiens, C16:0, C18:1) = H2O H2O + Phosphatidylinositol 4,5-bisphosphate (homo sapiens, C16:0, C18:1)

Names: Phosphatidylinositol-4,5-bisphosphate 5-phosphatase (C16:0, C18:1)

Source identifiers: BiGG PI45P5P_16_0_18_1
MetaNetX MNXR102720
